Organism: Saccharomyces cerevisiae S288C
EC: 2.6.1.1
Location: Cytoplasm. Peroxisome.
General function: Involved in transferase activity, transferring nitrogenous groups
Specific function: Plays a key role in amino acid metabolism

Pathways:
Phenylalanine metabolism (PW002437); Tyrosine metabolism (PW002441); Alanine, aspartate and glutamate metabolism (ec00250); Arginine and proline metabolism (ec00330); Cysteine and methionine metabolism (ec00270); Phenylalanine metabolism (ec00360); Phenylalanine, tyrosine and tryptophan biosynthesis (ec00400)

Reactions:
L-Aspartic acid + Oxoglutaric acid <=> L-Glutamic acid + Oxalacetic acid
Oxoglutaric acid + erythro-4-hydroxy-L-glutamic acid => 4-hydroxy-2-oxoglutaric acid + L-Glutamic acid
L-Glutamic acid + (4-hydroxyphenyl)pyruvic acid => L-Tyrosine + Oxoglutaric acid

Metabolites:
Oxoglutaric acid; Oxalacetic acid; L-Glutamic acid; L-Tyrosine; erythro-4-hydroxy-L-glutamic acid; 4-hydroxy-2-oxoglutaric acid; L-Aspartic acid; (4-hydroxyphenyl)pyruvic acid

Gene Ontology:
Function: binding; transferase activity, transferring nitrogenous groups; transaminase activity; cofactor binding; pyridoxal phosphate binding; catalytic activity; transferase activity
Process: metabolic process; biosynthetic process; cellular metabolic process; cellular amino acid and derivative metabolic process; cellular amino acid metabolic process

References:
PMID 9169871, PMID 2199266, PMID 1859361, PMID 6811576, PMID 9288922, PMID 14562106, PMID 17287358, PMID 9655342

Protein: Aspartate aminotransferase, cytoplasmic (AAT2, YLR027C, UniProt P23542); also called Transaminase A